One subsystem of iECDH10B_1368, a genome-scale metabolic model of Escherichia coli str. K-12 substr. DH10B: 15 reactions and 14 genes.

reaction | equation | compartment | EC | gene rule | PMID
Nicotinamide riboside transport | N Ribosylnicotinamide [periplasm] => N Ribosylnicotinamide [cytosol] | several | - | pnuC [ECDH10B_0818] | -
Octadecanoate transport via proton symport | H+ [periplasm] + Octadecanoate (n-C18:0) [periplasm] => H+ [cytosol] + Octadecanoate (n-C18:0) [cytosol] | several | - | vacJ [ECDH10B_2509] | -
L-gulonate transport | L-gulonate [extracellular space] <=> L-gulonate [periplasm] | several | - | phoE [ECDH10B_0223] or ompN [ECDH10B_1500] or ompC [ECDH10B_2372] | -
Tetradecanoate transport via proton symport | H+ [periplasm] + Tetradecanoate (n-C14:0) [periplasm] => H+ [cytosol] + Tetradecanoate (n-C14:0) [cytosol] | several | - | yfdC [ECDH10B_2510] | -
Dodecanoate transport via proton symport | Dodecanoate (n-C12:0) [periplasm] + H+ [periplasm] => Dodecanoate (n-C12:0) [cytosol] + H+ [cytosol] | several | - | yfdC [ECDH10B_2510] | -
Myo-inositol transport | H+ [periplasm] + Myo-Inositol [periplasm] => H+ [cytosol] + Myo-Inositol [cytosol] | several | - | - | -
Inositol transport in via proton symport | H+ [extracellular space] + Myo-Inositol [extracellular space] <=> H+ [cytosol] + Myo-Inositol [cytosol] | several | - | - | -
Octadecenoate transport via proton symport | H+ [periplasm] + Octadecenoate (n-C18:1) [periplasm] => H+ [cytosol] + Octadecenoate (n-C18:1) [cytosol] | several | - | vacJ [ECDH10B_2509] | -
Glycine betaine transport via proton symport (periplasm) | Glycine betaine [periplasm] + H+ [periplasm] <=> Glycine betaine [cytosol] + H+ [cytosol] | several | - | proP [ECDH10B_4303] | -
Hexadecanoate transport via proton symport | H+ [periplasm] + Hexadecanoate (n-C16:0) [periplasm] => H+ [cytosol] + Hexadecanoate (n-C16:0) [cytosol] | several | - | fadL [ECDH10B_2507] | -
Tricarballylate transport into periplasm | Tricarballylate [extracellular space] => Tricarballylate [periplasm] | several | - | - | -
1-deoxy-d-xyluose transport | 1-deoxy-D-xylulose [extracellular space] <=> 1-deoxy-D-xylulose [periplasm] | several | - | phoE [ECDH10B_0223] or ompN [ECDH10B_1500] or ompC [ECDH10B_2372] | -
Chitobiose transport via PTS | Chitobiose [periplasm] + Phosphoenolpyruvate [cytosol] => Chitobiose-6-phosphate [cytosol] + Pyruvate [cytosol] | several | - | chbA [ECDH10B_1874] and chbB [ECDH10B_1876] and chbC [ECDH10B_1875] and ptsH [ECDH10B_2580] and ptsI [ECDH10B_2581] | - Closed in the default model.
L-leucine transport in via sodium symport | L-Leucine [periplasm] + Sodium [periplasm] <=> L-Leucine [cytosol] + Sodium [cytosol] | several | - | brnQ [ECDH10B_0357] | -
4-hydroxy-L-threonine transport | 4-Hydroxy-L-threonine [extracellular space] <=> 4-Hydroxy-L-threonine [periplasm] | several | - | phoE [ECDH10B_0223] or ompN [ECDH10B_1500] or ompC [ECDH10B_2372] | -

Genes: pnuC, vacJ, phoE, ompN, ompC, yfdC, proP, fadL, chbA, chbB, chbC, ptsH, ptsI, brnQ

Subsystem: Transport